Pathway: dUMP biosynthesis
Organism: Rickettsia rickettsii (strain Sheila Smith)

Class: Pyrimidine metabolism

Sub-pathway: dUMP from dCTP (dUTP route)
Step 1 of 2: dCTP deaminase, gene dcd (A1G_00610), UniProt A8GQN3, EC 3.5.4.13
  dCTP + H2O + H(+) = dUTP + NH4(+) [RHEA:22680]
  Evidence for the pathway: by sequence model
Step 2 of 2: Deoxyuridine 5'-triphosphate nucleotidohydrolase, gene dut (A1G_03095), UniProt A8GRY1, EC 3.6.1.23
  dUTP + H2O = dUMP + diphosphate + H(+) [RHEA:10248]
  Cofactors: Mg(2+)
  Evidence for the pathway: by sequence model
